HOXA3 (homeobox A3)
Signalling relations curated in SPIKE. Organism: Homo sapiens.

Upstream: E2F4 activates (+) HOXA3 by transcription regulation. CDTYPE:UNKNOWN_TRANSITION
CELLDESIGNER_TYPE: TRANSCRIPTIONGenerated from Curie catalysis cre1125 and reaction (re1125) [Calzone 2008, PMID 18319725]